TNNI3
Type: protein
Organism: Homo sapiens
Identifier: P19429
Protein name: Troponin I, cardiac muscle

Curated causal relations that act on it:
1. PRKACA (cAMP-dependent protein kinase catalytic subunit alpha) up-regulates the activity of TNNI3 by phosphorylation at Ser23 (PAPIRRRsSNYRAYA), Ser24 (APIRRRSsNYRAYAT).
  Evidence (PMID 15769444; Homo sapiens): Phosphorylation at ser 23/24 (e.g., by pka or pkg) results in reduction in myofilament ca2+ sensitivity and an increase in crossbridge cycling rate, leading to acceleration of relaxation and an increase in power output but a reduced economy of contraction. Conversely, phosphorylation at ser 43/45 (by pkc) is associated with reduced maximum ca2+-activated force and decreased crossbridge cycling rates, which are likely to reduce power output and delay relaxation, with an increased economy of contraction.
2. PRKCA (Protein kinase C alpha type) up-regulates the activity of TNNI3 by phosphorylation at Ser23 (PAPIRRRsSNYRAYA), Ser24 (APIRRRSsNYRAYAT).
  Evidence (PMID 11121119; in vitro): In addition to the established phosphorylation sites (S22 and S23) we found that S38 and S165 were the other two main sites of phosphorylation.   Phosphorylation of S22/23A also decreased its affinity for troponin C indicating that phosphorylation of S38 and/or S165 impedes binding of troponin I to troponin C. Formation of a troponin I/troponin C complex prior to cAMP-dependent protein kinase treatment did not prevent overphosphorylation.
3. PRKCD (Protein kinase C delta type) up-regulates the activity of TNNI3 by phosphorylation at Ser24 (APIRRRSsNYRAYAT), Ser23 (PAPIRRRsSNYRAYA).
  Evidence (PMID 18550549; Homo sapiens): Src phosphorylates pkcdelta at tyr311 and tyr332 leading to enhanced pkcdelta autophosphorylation at thr505 (its activation loop) and pkcdelta-dependent ctni phosphorylation at both ser23/ser24 and thr144.
4. PRKG1 (cGMP-dependent protein kinase 1) up-regulates the activity of TNNI3 by phosphorylation at Ser23 (PAPIRRRsSNYRAYA), Ser24 (APIRRRSsNYRAYAT).
  Evidence (PMID 15769444; Homo sapiens): Phosphorylation at ser 23/24 (e.g., by pka or pkg) results in reduction in myofilament ca2+ sensitivity and an increase in crossbridge cycling rate, leading to acceleration of relaxation and an increase in power output but a reduced economy of contraction. Conversely, phosphorylation at ser 43/45 (by pkc) is associated with reduced maximum ca2+-activated force and decreased crossbridge cycling rates, which are likely to reduce power output and delay relaxation, with an increased economy of contraction.
5. PPP2CA (Serine/threonine-protein phosphatase 2A catalytic subunit alpha isoform) down-regulates TNNI3 by dephosphorylation at Ser23 (PAPIRRRsSNYRAYA), Ser24 (APIRRRSsNYRAYAT).
  Evidence (PMID 15769444; Homo sapiens, muscle): The major phosphatase thought to dephosphorylate ctni and phospholamban is type 2a protein phosphatase (pp2a) [61]. Activation of pp2a and ensuing dephosphorylation of regulatory proteins is involved in the anti-adrenergic effects of adenosine and muscarinic receptor activation see also fig2.
6. PAK3 (Serine/threonine-protein kinase PAK 3) down-regulates TNNI3 by phosphorylation at Ser150 (TLRRVRIsADAMMQA).
  Evidence (PMID 15769444; Homo sapiens, muscle): In vitro addition of pak3 to skinned rat cardiac fibres increased myofilament ca2+ sensitivity with no change in maximal ca2+-activated force [67]. These effects were associated with pak3-induced phosphorylation of myofilament proteins, including ctni which was phosphorylated at a novel site, ser149, located in the region forming a ca2+-sensitive interaction with the n-terminal regulatory domain of tnc.
7. PRKCA (Protein kinase C alpha type) down-regulates TNNI3 by phosphorylation at Ser42 (AKKKSKIsASRKLQL), Ser44 (KKSKISAsRKLQLKT).
  Evidence (PMID 15769444; Homo sapiens, muscle): Phosphorylation at ser 23/24 (e.g., by pka or pkg) results in reduction in myofilament ca2+ sensitivity and an increase in crossbridge cycling rate, leading to acceleration of relaxation and an increase in power output but a reduced economy of contraction. Conversely, phosphorylation at ser 43/45 (by pkc) is associated with reduced maximum ca2+-activated force and decreased crossbridge cycling rates, which are likely to reduce power output and delay relaxation, with an increased economy of contraction.
8. PRKCA (Protein kinase C alpha type) down-regulates the activity of TNNI3 by phosphorylation at Ser166 (LGARAKEsLDLRAHL), Ser39 (EPHAKKKsKISASRK).
  Evidence (PMID 11121119; in vitro): In addition to the established phosphorylation sites (S22 and S23) we found that S38 and S165 were the other two main sites of phosphorylation.   Overphosphorylation of troponin I reduced its affinity for troponin C, as measured by isothermal titration microcalorimetry. Phosphorylation of S22/23A also decreased its affinity for troponin C indicating that phosphorylation of S38 and/or S165 impedes binding of troponin I to troponin C. Formation of a troponin I/troponin C complex prior to cAMP-dependent protein kinase treatment did not prevent overphosphorylation.
9. PRKCB (Protein kinase C beta type) down-regulates TNNI3 by phosphorylation at Thr143 (RGKFKRPtLRRVRIS), Ser42 (AKKKSKIsASRKLQL), Ser44 (KKSKISAsRKLQLKT).
  Evidence (PMID 17010989; Homo sapiens): Pkc-betaii sensitizes cardiac myofilaments to ca2+ by phosphorylating troponin i on threonine-144.
  Evidence (PMID 15769444; Homo sapiens): Phosphorylation at ser 23/24 (e.g., by pka or pkg) results in reduction in myofilament ca2+ sensitivity and an increase in crossbridge cycling rate, leading to acceleration of relaxation and an increase in power output but a reduced economy of contraction. Conversely, phosphorylation at ser 43/45 (by pkc) is associated with reduced maximum ca2+-activated force and decreased crossbridge cycling rates, which are likely to reduce power output and delay relaxation, with an increased economy of contraction.
10. PRKCD (Protein kinase C delta type) down-regulates TNNI3 by phosphorylation at Thr143 (RGKFKRPtLRRVRIS).
  Evidence (PMID 24585778; Homo sapiens): Length-dependent activation is modulated by cardiac troponin i bisphosphorylation at ser23 and ser24 but not by thr143 phosphorylation. Thr143 is a known target of protein kinase c (pkc) whose activity is increased in cardiac disease
  Evidence (PMID 18550549; Homo sapiens): Src phosphorylates pkcdelta at tyr311 and tyr332 leading to enhanced pkcdelta autophosphorylation at thr505 (its activation loop) and pkcdelta-dependent ctni phosphorylation at both ser23/ser24 and thr144.
11. PRKCG (Protein kinase C gamma type) down-regulates TNNI3 by phosphorylation at Ser42 (AKKKSKIsASRKLQL), Ser44 (KKSKISAsRKLQLKT).
  Evidence (PMID 15769444; Homo sapiens, muscle): Phosphorylation at ser 23/24 (e.g., by pka or pkg) results in reduction in myofilament ca2+ sensitivity and an increase in crossbridge cycling rate, leading to acceleration of relaxation and an increase in power output but a reduced economy of contraction. Conversely, phosphorylation at ser 43/45 (by pkc) is associated with reduced maximum ca2+-activated force and decreased crossbridge cycling rates, which are likely to reduce power output and delay relaxation, with an increased economy of contraction.
12. PAK3 (Serine/threonine-protein kinase PAK 3) acts, with unknown effect, on TNNI3 by phosphorylation at Ser150 (TLRRVRIsADAMMQA).
  Evidence (PMID 12242269; Homo sapiens, muscle): Importantly, cardiac troponin i was found to be phosphorylated at serine 149 of human cardiac troponin i, representing a novel phosphorylation site. These findings suggest a novel mechanism of modulating the calcium sensitivity of cardiac muscle contraction.
13. PRKCA (Protein kinase C alpha type) acts, with unknown effect, on TNNI3 by phosphorylation at Ser77 (GEKGRALsTRCQPLE).
  Evidence (PMID 2584239; in vitro): We have now determined that PKC phosphorylated serine 43 (and/or serine 45), serine 78, and threonine 144 in the free Tn-I subunit
14. STK4 (Serine/threonine-protein kinase 4) acts, with unknown effect, on TNNI3 by phosphorylation at Thr31 (SNYRAYAtEPHAKKK), Thr143 (RGKFKRPtLRRVRIS), Thr51 (SRKLQLKtLLLQIAK), Thr129 (ITEIADLtQKIFDLR).
  Evidence (PMID 18986304; Homo sapiens, kidney): Ms analysis indicated that mst1 phosphorylates ctni at thr(31), thr(51), thr(129) and thr(143).